protein disulfide isomerase II (oxidized) (cpd15448) in ModelSEED biochemistry

formula X, charge 0, mass 1.0

BiGG dsbcox

Consumed in:
- 2 GSH + protein disulfide isomerase II (oxidized) <=> 2 H+ + Oxidized glutathione + protein disulfide isomerase II (reduced) (rxn08368)
- protein disulfide isomerase II (oxidized) [inside] + fused thiol:disulfide interchange protein (reduced) [outside] <=> protein disulfide isomerase II (reduced) [inside] + fused thiol:disulfide interchange protein (oxidized) [outside] (rxn09292)